Pathway figure: Cell fate decision by poly(ADP-ribosyl)ation in NSPCs
Paper: Poly(ADP-ribose) polymerase inhibitors activate the p53 signaling pathway in neural stem/progenitor cells. Akiko Okuda, et al. BMC Neurosci. 2017;18:14. PMC5240207, F10
Possible Homo sapiens genes, matched automatically to the figure's text: PARP14, TP53, PARP15, TIPARP, ATR, RPS18, PARP16, PARP10, PARP6, PARP11, PARP1, PARP4, ATM, TNKS, PARP2, PARP8, PARP9, TNKS2, PARP12, PARP3

Caption: A model of cell fate decision by poly(ADP-ribosyl)ation in NSPCs. In normal conditions, both ATM and ATR are poly(ADP-ribosyl)ated and inactivated, leading to dephosphorylation of p53 at Ser18. The resulting inactivation of p53 promotes the self-renewal of NSPCs and neurosphere formation. Under PARP inhibition, ATM and/or ATR without poly(ADP-ribosyl)ation are activated, leading to the phosphorylation and activation of p53. The activated p53 signaling pathway delays cell cycle progression and induces apoptosis by different mechanisms
